Regulon: AmtR regulon
Species: Arthrobacter sp. FB24
Database: RegPrecise 3
Biological process: Nitrogen metabolism
Effector: GlnK-AMP, signal transduction protein
Regulator family: TetR
Regulator locus tag: Arth_3665
Regulog: AmtR - Micrococcineae
Regulator type: Transcription factor
Regulation mode: repressor
Size: 6 genes in 2 operons
Method: comparative genomics reconstruction; positions are relative to the first gene's start codon

Regulated operons:
- uctT-amt1-amt2-ucaA-ucaB. Site: GAAAACTATCAAGTGACCGGTATT at -93 (score 4.8). Genes: uctT (Arth_3666): Urea carboxylase-related transporter, Amino acid permease family; amt1 (Arth_3667): Urea carboxylase-related aminomethyltransferase (EC 2.1.2.10); amt2 (Arth_3668): Urea carboxylase-related aminomethyltransferase (EC 2.1.2.10); ucaA (Arth_3669): Urea carboxylase (EC 6.3.4.6); ucaB (Arth_3670): Allophanate hydrolase (EC 3.5.1.54).
- amtR. Site: AATACCGGTCACTTGATAGTTTTC at -163 (score 4.8). Genes: amtR (Arth_3665): Transcriptional regulator of urea utilization, TetR family.
